# Toreforant (USAN/INN)
KEGG drug D10735

## Properties
- Formula: C23H32N6
- Exact mass: 392.2688
- Mol weight: 392.54

## Efficacy
- Antiasthmatic, Antipsoriatic, H4 receptor antagonist

## Targets
- HRH4

## Pathways of the targets
- Neuroactive ligand-receptor interaction (hsa04080)

## Classification
- Target-based classification of drugs > G Protein-coupled receptors > Rhodopsin family > Histamine > HRH4

## Comment
- Treatment of asthma, psoriasis
- Chemical structure group: DG01866

## Cross-references
- CAS: 952494-46-1
- PubChem: 254741696
